Olfr844 (MGI:MGI:3030678)
GO-CAM causal activity model. Organism: Mus musculus.

Annotated activities:
- Or7g26 acts causally upstream of or within sensory perception of smell [sequence alignment: PMID 14611657]
- Or7g26 acts causally upstream of or within G protein-coupled receptor signaling pathway [sequence alignment: PMID 14611657]
- Or7g26 has olfactory receptor activity [sequence alignment: PMID 14611657]
Other statements:
- Or7g26 (located in membrane) [sequence alignment: PMID 14611657]